Reaction: 7,7',9,9'-tetra-cis-lycopene (MNXM1094326) = all-trans-lycopene (MNXM1364638)
Mass and charge balanced.

The same reaction in each source database:
- KEGG: 7,9,7',9'-tetracis-Lycopene <=> Lycopene
- MetaCyc: prolycopene => all-trans-lycopene
- Rhea: 7,7',9,9'-tetra-cis-lycopene = all-trans-lycopene
- ModelSEED: 7,9,7',9'-Tetra-cis-lycopene = Lycopene

Names: 7,9,7',9'-tetracis-lycopene cis-trans-isomerase; CRTISO; R07512; ZEBRA2 (gene name); carotene cis-trans isomerase; carotene isomerase; carotenoid isomerase; prolycopene isomerase; RXN-8042.d
EC numbers: 5.2.1.-; 5.2.1.13 (prolycopene isomerase)
Source identifiers: KEGG R07512, MetaCyc RXN-8042, Rhea 30971, ModelSEED rxn07343, ModelSEED rxn28390
MetaNetX MNXR111133
